Hemoglobin subunit mu (gene HBM, UniProt A1A4Q3, BMDBP01498)

Organism: Bos taurus
Type: enzyme
General function: Involved in heme binding

Associated metabolites:
Iron; Oxygen; Heme